# spondin-1
KEGG ortholog K24427
Symbol: SPON1

Functional classification:
* KEGG Orthology (KO) > Brite Hierarchies > Protein families: signaling and cellular processes > Domain-containing proteins not elsewhere classified
* Domain-containing proteins not elsewhere classified > Thrombospondin domain-containing proteins > F-spondins

Genes in model organisms:
* Homo sapiens (human): SPON1
* Mus musculus (house mouse): Spon1
* Drosophila melanogaster (fruit fly): CG17739, Dmel_CG6953
* Caenorhabditis elegans (nematode): spon-1
* Rattus norvegicus (rat): Spon1
* Danio rerio (zebrafish): spon1a, spon1b

Cross-references:
* GO: 0050693

References:
* Miyamoto K et al. Isolation and characterization of vascular smooth muscle cell growth promoting factor from bovine ovarian follicular fluid and its cDNA cloning from bovine and  human ovary. Arch Biochem Biophys 390:93-100 (2001) doi:10.1006/abbi.2001.2367
